Relations of Homo sapiens TSGA13 in Comparative Toxicogenomics Database, through Pathway Commons
Pathway Commons computed the links between genes from records about chemicals. Many just mean that two genes share a chemical or a treatment in the cited papers.

TSGA13 is affected by CGP 52608 [PMID 28238834]; benzo[a]pyrene [PMID 27901495]; bisphenol A [PMID 31601247]; fulvestrant [PMID 31601247].
TSGA13 is in a complex with RORA.